CSMD1 (CUB and Sushi multiple domains 1)
Signalling relations curated in SPIKE. Organism: Homo sapiens.

Interacts with: AKR1A1 (IP) [PMID 17353931]; BCL6 (Y2H) [PMID 17145710]; AKR1B1 (Y2H) [PMID 17145710]